# The YibE/F (YibE/F) Family (TC 9.B.141)

Transporter Classification Database family. Class 9: Incompletely Characterized Transport Systems; subclass 9.B: Putative transport proteins.

The YibE/F family consists of numerous bacterial proteins with 6 - 8 TMSs which either comprise the entire protein or is the C-terminal domain in a larger protein with a hydrophilic N-terminal domain.